Pathway figure: Interleukin-6 stimulates Akt and p38 MAPK phosphorylation and fibroblast migration in non-diabetic but not diabetic mice
Paper: Interleukin-6 stimulates Akt and p38 MAPK phosphorylation and fibroblast migration in non-diabetic but not diabetic mice. Tsubame Nishikai-Yan Shen, et al. PLoS One. 2017;12(5):e0178232. PMC5441644, F8
Automatic matches of the figure's words to Homo sapiens gene names (unchecked): AIMP2, IL6, PIK3CA, PIK3CB, PIK3CD, PIK3CG, PIK3R3, PIK3R4, PIK3R5, PIK3R6, PIK3R1, PIK3R2, MAPK1, MAPK3, MAPK11, MAPK12, MAPK13, MAPK14, MAPK8, MAPK9, MAPK10, CRK, GRAP2, AHSA1, POLDIP2, CREB1, CREB3, CREB5, CREB3L1, CREB3L2, CREB3L3, CREB3L4, CREM, ATF1, ATF2, AKT1, AKT2, AKT3

Caption: Using primary skin fibroblasts, we demonstrated that IL-6 stimulates the p38 MAPK-Akt signaling pathway and promotes fibroblast migration. SB203580 blocked IL-6–induced migration of primary control-derived cultured fibroblasts, confirming that IL-6–stimulated fibroblast activity is modulated via the p38 MAPK signaling pathway.
